L2HGDH (Homo sapiens): relations recorded in KEGG
The pairs below are inferred automatically from reactions and complexes. Any citations are for those, not for the pair itself.

L2HGDH catalyses a step that follows the step catalysed by AASS; ABAT; AGXT; ALDH3A2; BCAT2; DLD; DLST; GLUD2; GOT2; IDH1; IDH2; IDH3A; IDH3B; IDH3G; IL4I1; KYAT1; NIT2; OAT; OGDH; OGDHL; P4HA1; P4HA2; P4HA3; PSAT1; TAT.
L2HGDH catalyses a step that precedes the step catalysed by ACADL; ACADM; ACADVL; ACOX1; ACOX3; ENPP1; GCDH; GPD2; IVD; MECR; PIPOX; PRODH2; SDHA.